ARNT: pathway-derived functional interactions
Reactome functional interaction network. Organism: Homo sapiens.

ARNT acts on [activation, same complex, shared input] AHRR.
ARNT acts on [expression control, same complex, shared input] HIF1A.
ARNT acts on [expression control, same reaction] FOS.
ARNT acts on [expression control] BHLHE40, EDN1, EGLN2, ERO1A, LEP, TFF1, TFRC.
ARNT acts on and is inhibited (-) by [activation, inhibition] VHL.
ARNT inhibits (-) [inhibition, same complex, same reaction, shared input] CREBBP.
ARNT inhibits (-) [inhibition, same complex, shared input] AHR, NCOA1.
ARNT inhibits (-) [inhibition, same reaction] NCOA2.
ARNT inhibits (-) [inhibition] CARM1, CHD9, HELZ2, MED1, NCOA6, PPARA, RXRA, SMARCD3, TBL1X, TBL1XR1, TGS1.
ARNT is acted on by [activation] AKT1, APEX1.
ARNT is acted on by [expression control] CEBPB.
ARNT is functionally linked, without direction, to [activation, inhibition] ALDH3A1, CYP1A1, CYP1B1.
ARNT is functionally linked, without direction, to [same complex, same reaction, shared input] EP300, JUN, SP1.
ARNT is functionally linked, without direction, to [same complex, same reaction] COPS5.
ARNT is functionally linked, without direction, to [same complex, shared input] EPAS1, HDAC7, HEY2, HIF3A, NPAS4, SIRT1, SMAD3, SMAD4.
ARNT is functionally linked, without direction, to [same complex] NCOA3.
ARNT is functionally linked, without direction, to [same reaction] ARNT2, CREB1, ELK1, ETS1, GATA2, HNF4A.
ARNT is inhibited by (-) [inhibition, shared input] CITED2.
ARNT is inhibited by (-) [inhibition] ASPH.